One subsystem of iECNA114_1301, a genome-scale metabolic model of Escherichia coli NA114: 3 reactions and 5 genes.
The model file names no subsystems; reactions are grouped by the subsystem or pathway that their identifiers have in BiGG, VMH, KEGG or MetaCyc, so a group may be only a fragment of its pathway.

1. D Galactosamine transport via PEPPyr  periplasm
   D Galactosamine [periplasm] + Phosphoenolpyruvate [cytosol] → D Galactosamine 6 phosphate [cytosol] + Pyruvate [cytosol]
   Genes: agaF [ECNA114_3218] and agaB [ECNA114_3222] and agaC [ECNA114_3223] and agaD [ECNA114_3224]

2. N Acetyl D Galactosamine 6 phosphate isomerase, EC 5.3.1.-
   D Galactosamine 6 phosphate + H2O → Ammonium + D-Tagatose 6-phosphate  (cytosol)
   Genes: agaI [ECNA114_3225]

3. D Galactosamine 6 phosphate isomerase
   N Acetyl D galactosamine 6 phosphate + H2O → D Galactosamine 6 phosphate + Ammonium  (cytosol)
   Genes: agaI [ECNA114_3225]

Subsystem: Alternate Carbon source